CTP biosynthesis via de novo pathway in Burkholderia cenocepacia (strain ATCC BAA-245 / DSM 16553 / LMG 16656 / NCTC 13227 / J2315 / CF5610) (Burkholderia cepacia (strain J2315))

Class: Pyrimidine metabolism

Sub-pathway: CTP from UDP
Step 2 of 2: CTP synthase, gene pyrG (BceJ2315_21440), UniProt B4EDA3, EC 6.3.4.2
  UTP + L-glutamine + ATP + H2O = CTP + L-glutamate + ADP + phosphate + 2 H(+) [RHEA:26426]
  L-glutamine + H2O = L-glutamate + NH4(+) [RHEA:15889]
  UTP + NH4(+) + ATP = CTP + ADP + phosphate + 2 H(+) [RHEA:16597]
  Regulation: Allosterically activated by GTP, when glutamine is the substrate; GTP has no effect on the reaction when ammonia is the substrate. The allosteric effector GTP functions by stabilizing the protein conformation that binds the tetrahedral intermediate(s) formed during glutamine hydrolysis. Inhibited by the product CTP, via allosteric rather than competitive inhibition.
  Evidence for the pathway: by sequence model
